Pathway figure: Schematic of cell wall biosynthetic pathways showing the sites of action of inhibitors mentioned in the text
Paper: An antibiotic that inhibits the ATPase activity of an ABC transporter by binding to a remote extracellular site. Leigh M. Matano, et al. J Am Chem Soc. ;139(31):10597-10600. PMC5699463, F1

Caption: Schematic of cell wall biosynthetic pathways showing the sites of action of inhibitors mentioned in the text. Blue arrows denote the peptidoglycan pathway and red arrows denote the WTA pathway; these pathways use the same undecaprenyl (UndP) carrier. Antibiotic structures and legend abbreviations are explained in .
